Reaction: O2 + 2 D-Dopa <-> 2 H2O + 2 D-Dopaquinone (SABIO-RK)
MetaNetX Reaction: MNXR133387

Agaricus bisporus: monophenol monooxygenase (EC 1.14.18.1). Source: Study of tyrosine and dopa enantiomers as tyrosinase substrates initiating l- and d-melanogenesis pathways (PMID 32776353).
  - O2 + D-Dopa => D-Dopaquinone + H2O; cofactor Cu2+; rate law Michaelis-Menten; pH 7, 25 °C; Km(D-Dopa) 0.00211 ± 0.00022 M, concentration(D-Dopa) 0 to 0.008 M, concentration(O2) 0.00026 M, kcat 108.4 ± 4.08 s^-1
Bos taurus: monophenol monooxygenase (EC 1.14.18.1).
  - D-Dopa + O2 => H2O + D-Dopaquinone; rate law Michaelis-Menten; pH 7.2, 20 °C; kcat/Km(D-Dopa) 2.62e+04 M^-1 s^-1, concentration(unknown compound) 5e-08 M, Km(D-Dopa) 0.00116 M, kcat 30.4 s^-1
Pholiota nameko: monophenol monooxygenase (EC 1.14.18.1), tyr1 (A7BHQ9). Source: Purification, characterization, and molecular cloning of tyrosinase from Pholiota nameko (PMID 17617709).
  - O2 + D-Dopa => D-Dopaquinone + H2O; tissue fruit body
  values for wildtype, 25.0 °C: kcat/Km(D-Dopa) 8.43e+04 M^-1 s^-1